L-leucine biosynthesis in Synechococcus elongatus (strain ATCC 33912 / PCC 7942 / FACHB-805) (Anacystis nidulans R2)

Class: Amino-acid biosynthesis

Sub-pathway: L-leucine from 3-methyl-2-oxobutanoate
Step 2 of 4: 3-isopropylmalate dehydratase large subunit, gene leuC (Synpcc7942_1898), UniProt Q31LZ1, EC 4.2.1.33
  (2R,3S)-3-isopropylmalate = (2S)-2-isopropylmalate [RHEA:32287]
  Cofactors: [4Fe-4S] cluster
  Evidence for the pathway: by sequence model
Step 3 of 4: 3-isopropylmalate dehydrogenase, gene leuB (Synpcc7942_1505), UniProt Q31N34, EC 1.1.1.85
  (2R,3S)-3-isopropylmalate + NAD(+) = 4-methyl-2-oxopentanoate + CO2 + NADH [RHEA:32271]
  Cofactors: Mg(2+), Mn(2+)
  Location: Cytoplasm
  Function: Catalyzes the oxidation of 3-carboxy-2-hydroxy-4-methylpentanoate (3-isopropylmalate) to 3-carboxy-4-methyl-2-oxopentanoate. The product decarboxylates to 4-methyl-2 oxopentanoate.
  Evidence for the pathway: by sequence model
